cranial skeletal system development enabled by zfhx4 Drer
Organism: Danio rerio
Type: Gene Ontology causal activity model
Gene products: zfhx4

Activities:
1. activity of zfhx4 [mutant phenotype: PMID 39702590]
   is causally upstream of or within cranial skeletal system development [mutant phenotype: PMID 39702590]